One subsystem of iEcSMS35_1347, a genome-scale metabolic model of Escherichia coli SMS-3-5: 333 reactions and 246 genes (part 1 of 2).

- 1,2-Diacyl-sn-glycerol (didodecanoyl, n-C12:0) [periplasm] → 1,2-Diacyl-sn-glycerol (didodecanoyl, n-C12:0) [cytosol]. 1,2 diacylglycerol transport via flipping (periplasm to cytoplasm, n-C12:0), no gene assigned.
- 1,2-Diacyl-sn-glycerol (ditetradecanoyl, n-C14:0) [periplasm] → 1,2-Diacyl-sn-glycerol (ditetradecanoyl, n-C14:0) [cytosol]. 1,2 diacylglycerol transport via flipping (periplasm to cytoplasm, n-C14:0), no gene assigned.
- 1,2-Diacyl-sn-glycerol (ditetradec-7-enoyl, n-C14:1) [periplasm] → 1,2-Diacyl-sn-glycerol (ditetradec-7-enoyl, n-C14:1) [cytosol]. 1,2 diacylglycerol transport via flipping (periplasm to cytoplasm, n-C14:1), no gene assigned.
- 1,2-Diacyl-sn-glycerol (dihexadecanoyl, n-C16:0) [periplasm] → 1,2-Diacyl-sn-glycerol (dihexadecanoyl, n-C16:0) [cytosol]. 1,2 diacylglycerol transport via flipping (periplasm to cytoplasm, n-C16:0), no gene assigned.
- 1,2-Diacyl-sn-glycerol (dihexadec-9-enoyl, n-C16:1) [periplasm] → 1,2-Diacyl-sn-glycerol (dihexadec-9-enoyl, n-C16:1) [cytosol]. 1,2 diacylglycerol transport via flipping (periplasm to cytoplasm, n-C16:1), no gene assigned.
- 1,2-Diacyl-sn-glycerol (dioctadecanoyl, n-C18:0) [periplasm] → 1,2-Diacyl-sn-glycerol (dioctadecanoyl, n-C18:0) [cytosol]. 1,2 diacylglycerol transport via flipping (periplasm to cytoplasm, n-C18:0), no gene assigned.
- 1,2-Diacyl-sn-glycerol (dioctadec-11-enoyl, n-C18:1) [periplasm] → 1,2-Diacyl-sn-glycerol (dioctadec-11-enoyl, n-C18:1) [cytosol]. 1,2 diacylglycerol transport via flipping (periplasm to cytoplasm, n-C18:1), no gene assigned.
- (R)-Propane-1,2-diol [periplasm] ⇌ (R)-Propane-1,2-diol [cytosol]. (R)-Propane-1,2-diol facilitated transport (periplasm), no gene assigned.
- (S)-Propane-1,2-diol [periplasm] ⇌ (S)-Propane-1,2-diol [cytosol]. (S)-Propane-1,2-diol facilitated transport (periplasm), no gene assigned.
- 1,4-alpha-D-glucan [periplasm] + ATP [cytosol] + H2O [cytosol] → 1,4-alpha-D-glucan [cytosol] + ADP [cytosol] + H+ [cytosol] + Phosphate [cytosol]. 1,4-alpha-D-glucan transport via ABC system (periplasm), encoded by malE [EcSMS35_4496] and malF [EcSMS35_4495] and malG [EcSMS35_4494] and malK [EcSMS35_4497].
- 2,3-diaminopropionate [periplasm] + H+ [periplasm] → 2,3-diaminopropionate [cytosol] + H+ [cytosol]. 2,3-diaminopropionate transport in via proton symport, no gene assigned.
- 2-dodecanoyl-sn-glycerol 3-phosphate [periplasm] → 2-dodecanoyl-sn-glycerol 3-phosphate [cytosol]. 2-Acyl-sn-glycero-3-phosphatidate (n-C12:0) transporter via facilitated diffusion (periplasm), encoded by lplT [EcSMS35_2983].
- 2-tetradecanoyl-sn-glycerol 3-phosphate [periplasm] → 2-tetradecanoyl-sn-glycerol 3-phosphate [cytosol]. 2-Acyl-sn-glycero-3-phosphatidate (n-C14:0) transporter via facilitated diffusion (periplasm), encoded by lplT [EcSMS35_2983].
- 2-tetradec-7-enoyl-sn-glycerol 3-phosphate [periplasm] → 2-tetradec-7-enoyl-sn-glycerol 3-phosphate [cytosol]. 2-Acyl-sn-glycero-3-phosphatidate (n-C14:1) transporter via facilitated diffusion (periplasm), encoded by lplT [EcSMS35_2983].
- 2-hexadecanoyl-sn-glycerol 3-phosphate [periplasm] → 2-hexadecanoyl-sn-glycerol 3-phosphate [cytosol]. 2-Acyl-sn-glycero-3-phosphatidate (n-C16:0) transporter via facilitated diffusion (periplasm), encoded by lplT [EcSMS35_2983].
- 2-hexadec-9-enoyl-sn-glycerol 3-phosphate [periplasm] → 2-hexadec-9-enoyl-sn-glycerol 3-phosphate [cytosol]. 2-Acyl-sn-glycero-3-phosphatidate (n-C16:1) transporter via facilitated diffusion (periplasm), encoded by lplT [EcSMS35_2983].
- 2-octadecanoyl-sn-glycerol 3-phosphate [periplasm] → 2-octadecanoyl-sn-glycerol 3-phosphate [cytosol]. 2-Acyl-sn-glycero-3-phosphatidate (n-C18:0) transporter via facilitated diffusion (periplasm), encoded by lplT [EcSMS35_2983].
- 2-octadec-11-enoyl-sn-glycerol 3-phosphate [periplasm] → 2-octadec-11-enoyl-sn-glycerol 3-phosphate [cytosol]. 2-Acyl-sn-glycero-3-phosphatidate (n-C18:1) transporter via facilitated diffusion (periplasm), encoded by lplT [EcSMS35_2983].
- 2-Acyl-sn-glycero-3-phosphoethanolamine (n-C12:0) [periplasm] → 2-Acyl-sn-glycero-3-phosphoethanolamine (n-C12:0) [cytosol]. 2-Acyl-sn-glycero-3-phosphoethanolamine (n-C12:0) transporter via facilitated diffusion (periplasm), encoded by lplT [EcSMS35_2983].
- 2-Acyl-sn-glycero-3-phosphoethanolamine (n-C14:0) [periplasm] → 2-Acyl-sn-glycero-3-phosphoethanolamine (n-C14:0) [cytosol]. 2-Acyl-sn-glycero-3-phosphoethanolamine (n-C14:0) transporter via facilitated diffusion (periplasm), encoded by lplT [EcSMS35_2983].
- 2-Acyl-sn-glycero-3-phosphoethanolamine (n-C14:1) [periplasm] → 2-Acyl-sn-glycero-3-phosphoethanolamine (n-C14:1) [cytosol]. 2-Acyl-sn-glycero-3-phosphoethanolamine (n-C14:1) transporter via facilitated diffusion (periplasm), encoded by lplT [EcSMS35_2983].
- 2-Acyl-sn-glycero-3-phosphoethanolamine (n-C16:0) [periplasm] → 2-Acyl-sn-glycero-3-phosphoethanolamine (n-C16:0) [cytosol]. 2-Acyl-sn-glycero-3-phosphoethanolamine (n-C16:0) transporter via facilitated diffusion (periplasm), encoded by lplT [EcSMS35_2983].
- 2-Acyl-sn-glycero-3-phosphoethanolamine (n-C16:1) [periplasm] → 2-Acyl-sn-glycero-3-phosphoethanolamine (n-C16:1) [cytosol]. 2-Acyl-sn-glycero-3-phosphoethanolamine (n-C16:1) transporter via facilitated diffusion (periplasm), encoded by lplT [EcSMS35_2983].
- 2-Acyl-sn-glycero-3-phosphoethanolamine (n-C18:0) [periplasm] → 2-Acyl-sn-glycero-3-phosphoethanolamine (n-C18:0) [cytosol]. 2-Acyl-sn-glycero-3-phosphoethanolamine (n-C18:0) transporter via facilitated diffusion (periplasm), encoded by lplT [EcSMS35_2983].
- 2-Acyl-sn-glycero-3-phosphoethanolamine (n-C18:1) [periplasm] → 2-Acyl-sn-glycero-3-phosphoethanolamine (n-C18:1) [cytosol]. 2-Acyl-sn-glycero-3-phosphoethanolamine (n-C18:1) transporter via facilitated diffusion (periplasm), encoded by lplT [EcSMS35_2983].
- 2-Acyl-sn-glycero-3-phosphoglycerol (n-C12:0) [periplasm] → 2-Acyl-sn-glycero-3-phosphoglycerol (n-C12:0) [cytosol]. 2-Acyl-sn-glycero-3-phosphoglycerol (n-C12:0) transporter via facilitated diffusion (periplasm), encoded by lplT [EcSMS35_2983].
- 2-Acyl-sn-glycero-3-phosphoglycerol (n-C14:0) [periplasm] → 2-Acyl-sn-glycero-3-phosphoglycerol (n-C14:0) [cytosol]. 2-Acyl-sn-glycero-3-phosphoglycerol (n-C14:0) transporter via facilitated diffusion (periplasm), encoded by lplT [EcSMS35_2983].
- 2-Acyl-sn-glycero-3-phosphoglycerol (n-C14:1) [periplasm] → 2-Acyl-sn-glycero-3-phosphoglycerol (n-C14:1) [cytosol]. 2-Acyl-sn-glycero-3-phosphoglycerol (n-C14:1) transporter via facilitated diffusion (periplasm), encoded by lplT [EcSMS35_2983].
- 2-Acyl-sn-glycero-3-phosphoglycerol (n-C16:0) [periplasm] → 2-Acyl-sn-glycero-3-phosphoglycerol (n-C16:0) [cytosol]. 2-Acyl-sn-glycero-3-phosphoglycerol (n-C16:0) transporter via facilitated diffusion (periplasm), encoded by lplT [EcSMS35_2983].
- 2-Acyl-sn-glycero-3-phosphoglycerol (n-C16:1) [periplasm] → 2-Acyl-sn-glycero-3-phosphoglycerol (n-C16:1) [cytosol]. 2-Acyl-sn-glycero-3-phosphoglycerol (n-C16:1) transporter via facilitated diffusion (periplasm), encoded by lplT [EcSMS35_2983].
- 2-Acyl-sn-glycero-3-phosphoglycerol (n-C18:0) [periplasm] → 2-Acyl-sn-glycero-3-phosphoglycerol (n-C18:0) [cytosol]. 2-Acyl-sn-glycero-3-phosphoglycerol (n-C18:0) transporter via facilitated diffusion (periplasm), encoded by lplT [EcSMS35_2983].
- 2-Acyl-sn-glycero-3-phosphoglycerol (n-C18:1) [periplasm] → 2-Acyl-sn-glycero-3-phosphoglycerol (n-C18:1) [cytosol]. 2-Acyl-sn-glycero-3-phosphoglycerol (n-C18:1) transporter via facilitated diffusion (periplasm), encoded by lplT [EcSMS35_2983].
- 5-Dehydro-D-gluconate [periplasm] + H+ [periplasm] ⇌ 5-Dehydro-D-gluconate [cytosol] + H+ [cytosol]. 5-Dehydro-D-gluconate transport via proton symport, reversible (periplasm), encoded by idnT [EcSMS35_4746].
- 5-Methylthio-D-ribose [cytosol] + H+ [cytosol] → 5-Methylthio-D-ribose [periplasm] + H+ [periplasm]. 5-Methylthio-D-ribose transport via proton symport (periplasm), no gene assigned.
- 3-Hydroxypropanoate [cytosol] + H+ [cytosol] → 3-Hydroxypropanoate [periplasm] + H+ [periplasm]. 3-hydroxypropionate transport via proton symport (periplasm), no gene assigned.
- Acetoacetate [periplasm] + H+ [periplasm] ⇌ Acetoacetate [cytosol] + H+ [cytosol]. Acetoacetate transport via proton symport  (periplasm), encoded by EcSMS35_2372.
- Acetaldehyde [periplasm] ⇌ Acetaldehyde [cytosol]. Acetaldehyde reversible transport (periplasm), spontaneous (no gene).
- N-Acetyl-D-glucosamine [periplasm] + Phosphoenolpyruvate [cytosol] → N-Acetyl-D-glucosamine 6-phosphate [cytosol] + Pyruvate [cytosol]. N-Acetyl-D-glucosamine transport via PEP:Pyr PTS  (periplasm), encoded by (crr [EcSMS35_2572] and ptsG [EcSMS35_2026] and ptsH [EcSMS35_2570] and ptsI [EcSMS35_2571]) or (nagE [EcSMS35_0701] and ptsH [EcSMS35_2570] and ptsI [EcSMS35_2571]).
- H+ [periplasm] + Pyruvate [periplasm] ⇌ H+ [cytosol] + Pyruvate [cytosol]. Pyruvate reversible transport via proton symport (periplasm), no gene assigned.
- O-Acetyl-L-serine [cytosol] → O-Acetyl-L-serine [periplasm]. O-Acetyl-L-serine export via facilitated transport, encoded by EcSMS35_2731 or eamA [EcSMS35_1631].
- Acetate [periplasm] + H+ [periplasm] ⇌ Acetate [cytosol] + H+ [cytosol]. Acetate reversible transport via proton symport (periplasm), no gene assigned.
- Acetate [periplasm] + Sodium [periplasm] → Acetate [cytosol] + Sodium [cytosol]. Na+/Acetate symport (periplasm), encoded by actP [EcSMS35_4529].
- Adenine [periplasm] + H+ [periplasm] ⇌ Adenine [cytosol] + H+ [cytosol]. Adenine transport via proton symport (reversible) (periplasm), encoded by yicE [EcSMS35_3989] or EcSMS35_4029.
- N-Acetyl-D-mannosamine [periplasm] + Phosphoenolpyruvate [cytosol] → N-Acetyl-D-mannosamine 6-phosphate [cytosol] + Pyruvate [cytosol]. N-acetyl-D-mannosamine transport via PTS  (periplasm), encoded by manX [EcSMS35_1371] and manY [EcSMS35_1370] and manZ [EcSMS35_1369] and ptsH [EcSMS35_2570] and ptsI [EcSMS35_2571].
- N-Acetylmuramate [periplasm] + Phosphoenolpyruvate [cytosol] → N-acetylmuramate 6-phosphate [cytosol] + Pyruvate [cytosol]. N-acetylmuramate transport via PEP:Pyr PTS (periplasm), encoded by crr [EcSMS35_2572] and murP [EcSMS35_2584] and ptsH [EcSMS35_2570] and ptsI [EcSMS35_2571].
- N-Acetylneuraminate [periplasm] + H+ [periplasm] → N-Acetylneuraminate [cytosol] + H+ [cytosol]. N-acetylneuraminate proton symport (periplasm), encoded by nanT1 [EcSMS35_3519].
- Adenosine [periplasm] + H+ [periplasm] → Adenosine [cytosol] + H+ [cytosol]. Adenosine transport in via proton symport (periplasm), encoded by nupG [EcSMS35_3108] or nupC [EcSMS35_2544].
- Adenosine [periplasm] + H+ [periplasm] ⇌ Adenosine [cytosol] + H+ [cytosol]. Adenosine transport in via proton symport (periplasm), encoded by xapB [EcSMS35_2560].
- Adenosylcobalamin [periplasm] + ATP [cytosol] + H2O [cytosol] → Adenosylcobalamin [cytosol] + ADP [cytosol] + H+ [cytosol] + Phosphate [cytosol]. Adenosylcobalamin transport via ABC system (periplasm), encoded by btuC [EcSMS35_1479] and btuD [EcSMS35_1481] and btuF [EcSMS35_0170].
- 2-Oxoglutarate [periplasm] + H+ [periplasm] ⇌ 2-Oxoglutarate [cytosol] + H+ [cytosol]. 2-oxoglutarate reversible transport via symport (periplasm), encoded by kgtP [EcSMS35_2739].
- D-Alanyl-D-alanine [periplasm] + ATP [cytosol] + H2O [cytosol] → ADP [cytosol] + D-Alanyl-D-alanine [cytosol] + H+ [cytosol] + Phosphate [cytosol]. D-alanyl-D-alanine (DalaDala) transport via ABC system (periplasm), encoded by (EcSMS35_1686 and yddR [EcSMS35_1687] and yddQ [EcSMS35_1688] and EcSMS35_1689 and EcSMS35_1690) or (dppA [EcSMS35_3863] and dppB [EcSMS35_3862] and dppC [EcSMS35_3861] and dppD [EcSMS35_3860] and dppF [EcSMS35_3859]).
- L-Alanine [periplasm] + ATP [cytosol] + H2O [cytosol] → ADP [cytosol] + L-Alanine [cytosol] + H+ [cytosol] + Phosphate [cytosol]. L-alanine transport via ABC system (periplasm), encoded by livF [EcSMS35_3735] and livG [EcSMS35_3737] and livH [EcSMS35_3739] and livJ [EcSMS35_3743] and livM [EcSMS35_3738].
- L-Alanine [periplasm] + H+ [periplasm] ⇌ L-Alanine [cytosol] + H+ [cytosol]. L-alanine transport in via proton symport (periplasm), no gene assigned.
- L-Alanine [periplasm] + H+ [periplasm] → L-Alanine [cytosol] + H+ [cytosol]. L-alanine transport in via proton symport (periplasm), encoded by cycA [EcSMS35_4685].
- L-Alanine [periplasm] + Sodium [periplasm] → L-Alanine [cytosol] + Sodium [cytosol]. L-alanine transport in via sodium symport (periplasm), encoded by agcS [EcSMS35_0006].
- Allantoin [periplasm] + H+ [periplasm] ⇌ Allantoin [cytosol] + H+ [cytosol]. Allantoin transport in via proton symport (periplasm), encoded by EcSMS35_0553.
- D-Allose [periplasm] + ATP [cytosol] + H2O [cytosol] → ADP [cytosol] + D-Allose [cytosol] + H+ [cytosol] + Phosphate [cytosol]. D-allose transport via ABC system (periplasm), encoded by alsA [EcSMS35_4553] and alsB [EcSMS35_4554] and alsC [EcSMS35_4552].
- Beta-Alanine [periplasm] + H+ [periplasm] → Beta-Alanine [cytosol] + H+ [cytosol]. Beta-alanine transport in via proton symport (periplasm), encoded by cycA [EcSMS35_4685].
- Aerobactin [periplasm] + ATP [cytosol] + H2O [cytosol] → ADP [cytosol] + Aerobactin [cytosol] + H+ [cytosol] + Phosphate [cytosol]. Aerobactin transport via ABC system (periplasm), encoded by fhuB [EcSMS35_0165] and fhuC [EcSMS35_0163] and fhuD [EcSMS35_0164].
- Biotin [periplasm] + H+ [periplasm] → Biotin [cytosol] + H+ [cytosol]. Biotin transport via proton symport (periplasm), no gene assigned.
- Arbutin [periplasm] + Phosphoenolpyruvate [cytosol] → Arbutin 6-phosphate [cytosol] + Pyruvate [cytosol]. Arbutin transport via PEP:Pyr PTS (periplasm), encoded by ascF [EcSMS35_2839] and ptsH [EcSMS35_2570] and ptsI [EcSMS35_2571].
- ATP [cytosol] + Butanesulfonate [periplasm] + H2O [cytosol] → ADP [cytosol] + Butanesulfonate [cytosol] + H+ [cytosol] + Phosphate [cytosol]. Butanesulfonate transport via ABC system (periplasm), encoded by (EcSMS35_2183 and EcSMS35_2186 and EcSMS35_2185) or (tauA [EcSMS35_0394] and tauB [EcSMS35_0395] and tauC [EcSMS35_0396]).
- Butyrate (n-C4:0) [periplasm] + H+ [periplasm] ⇌ Butyrate (n-C4:0) [cytosol] + H+ [cytosol]. Butyrate transport via proton symport, reversible (periplasm), encoded by EcSMS35_2372.
- ATP [cytosol] + Cys Gly [periplasm] + H2O [cytosol] → ADP [cytosol] + Cys Gly [cytosol] + H+ [cytosol] + Phosphate [cytosol]. L-Cysteinylglycine (Cys-Gly) transport via ABC system (periplasm), encoded by dppA [EcSMS35_3863] and dppB [EcSMS35_3862] and dppC [EcSMS35_3861] and dppD [EcSMS35_3860] and dppF [EcSMS35_3859].
- ATP [cytosol] + Choline [periplasm] + H2O [cytosol] → ADP [cytosol] + Choline [cytosol] + H+ [cytosol] + Phosphate [cytosol]. Choline transport via ABC system (periplasm), encoded by EcSMS35_0916 and EcSMS35_0915 and EcSMS35_0914 and EcSMS35_0913.
- Choline [periplasm] + H+ [periplasm] → Choline [cytosol] + H+ [cytosol]. Choline transport via proton symport (periplasm), encoded by betT [EcSMS35_0345] or EcSMS35_1387.
- N,N'-diacetylchitobiose [periplasm] + Phosphoenolpyruvate [cytosol] → Diacetylchitobiose-6-phosphate [cytosol] + Pyruvate [cytosol]. Chitobiose transport via PEP:Pyr PTS (periplasm), encoded by ptsI [EcSMS35_2571].
- ATP [cytosol] + Cobinamide [periplasm] + H2O [cytosol] → ADP [cytosol] + Cobinamide [cytosol] + H+ [cytosol] + Phosphate [cytosol]. Cobinamide transport via ABC system (uptake, periplasm) (EC 3.6.3.33), encoded by btuC [EcSMS35_1479] and btuD [EcSMS35_1481] and btuF [EcSMS35_0170].
- ATP [cytosol] + Cob(I)alamin [periplasm] + H2O [cytosol] → ADP [cytosol] + Cob(I)alamin [cytosol] + H+ [cytosol] + Phosphate [cytosol]. Cob(1)alamin transport via ABC system (periplasm) (EC 3.6.3.33), encoded by btuC [EcSMS35_1479] and btuD [EcSMS35_1481] and btuF [EcSMS35_0170].
- CO2 [periplasm] ⇌ CO2 [cytosol]. CO2 transporter via diffusion (periplasm), spontaneous (no gene).
- ATP [cytosol] + Coprogen [periplasm] + H2O [cytosol] → ADP [cytosol] + Coprogen [cytosol] + H+ [cytosol] + Phosphate [cytosol]. Coprogen transport via ABC system (periplasm), encoded by fhuB [EcSMS35_0165] and fhuC [EcSMS35_0163] and fhuD [EcSMS35_0164].
- L-Ascorbate [periplasm] + Phosphoenolpyruvate [cytosol] → L-ascorbate-6-phosphate [cytosol] + Pyruvate [cytosol]. L-ascorbate transport via PEP:Pyr PTS (periplasm), encoded by ptsH [EcSMS35_2570] and ptsI [EcSMS35_2571] and ulaC [EcSMS35_4666] and ulaB [EcSMS35_4665] and ulaA [EcSMS35_4664].
- ATP [cytosol] + L-Carnitine [periplasm] + H2O [cytosol] → ADP [cytosol] + L-Carnitine [cytosol] + H+ [cytosol] + Phosphate [cytosol]. L-carnitine transport via ABC system (periplasm), encoded by proV [EcSMS35_2799] and proW [EcSMS35_2800] and proX [EcSMS35_2801].
- L-Carnitine [periplasm] + H+ [periplasm] ⇌ L-Carnitine [cytosol] + H+ [cytosol]. L-carnitine outward transport (H+ antiport), encoded by proP [EcSMS35_4576].
- L-Carnitine [periplasm] + Gamma-butyrobetaine [cytosol] → L-Carnitine [cytosol] + Gamma-butyrobetaine [periplasm]. Carnitine/butyrobetaine antiporter (periplasm), encoded by caiT [EcSMS35_0041].
- Cytosine [periplasm] + H+ [periplasm] → Cytosine [cytosol] + H+ [cytosol]. Cytosine transport in via proton symport (periplasm), encoded by codB [EcSMS35_0367].
- Cytidine [periplasm] + H+ [periplasm] → Cytidine [cytosol] + H+ [cytosol]. Cytidine transport in via proton symport (periplasm), encoded by nupC [EcSMS35_2544] or nupG [EcSMS35_3108].
- Cytidine [periplasm] + H+ [periplasm] ⇌ Cytidine [cytosol] + H+ [cytosol]. Cytidine transport in via proton symport (periplasm), encoded by xapB [EcSMS35_2560].
- ATP [cytosol] + Crotonobetaine [periplasm] + H2O [cytosol] → ADP [cytosol] + Crotonobetaine [cytosol] + H+ [cytosol] + Phosphate [cytosol]. Crotonobetaine transport via ABC system (periplasm), encoded by proV [EcSMS35_2799] and proW [EcSMS35_2800] and proX [EcSMS35_2801].
- Crotonobetaine [periplasm] + H+ [periplasm] ⇌ Crotonobetaine [cytosol] + H+ [cytosol]. Cronobetaine outward transport (H+ antiport), encoded by proP [EcSMS35_4576].
- H+ [periplasm] + D-Lactate [periplasm] ⇌ H+ [cytosol] + D-Lactate [cytosol]. D-lactate transport via proton symport (periplasm), encoded by glcA [EcSMS35_3252].
- Deoxyadenosine [periplasm] + H+ [periplasm] → Deoxyadenosine [cytosol] + H+ [cytosol]. Deoxyadenosine transport in via proton symport (periplasm), encoded by nupG [EcSMS35_3108] or nupC [EcSMS35_2544].
- Cyanate [periplasm] + H+ [periplasm] → Cyanate [cytosol] + H+ [cytosol]. Cyanate transport via proton symport (periplasm), encoded by cynX [EcSMS35_0372].
- D-Alanine [periplasm] + H+ [periplasm] → D-Alanine [cytosol] + H+ [cytosol]. D-alanine transport in via proton symport (periplasm), encoded by cycA [EcSMS35_4685].
- ATP [cytosol] + D-Cysteine [periplasm] + H2O [cytosol] → ADP [cytosol] + D-Cysteine [cytosol] + H+ [cytosol] + Phosphate [cytosol]. D-cysteine uptake via ABC system (periplasm), no gene assigned.
- Deoxycytidine [periplasm] + H+ [periplasm] → Deoxycytidine [cytosol] + H+ [cytosol]. Deoxycytidine transport in via proton symport (periplasm), encoded by nupC [EcSMS35_2544] or nupG [EcSMS35_3108].
- Meso-2,6-Diaminoheptanedioate [periplasm] + ATP [cytosol] + H2O [cytosol] → Meso-2,6-Diaminoheptanedioate [cytosol] + ADP [cytosol] + H+ [cytosol] + Phosphate [cytosol]. M-diaminopimelic acid ABC transport (periplasm), no gene assigned.
- 2-Dehydro-3-deoxy-D-gluconate [periplasm] + H+ [periplasm] ⇌ 2-Dehydro-3-deoxy-D-gluconate [cytosol] + H+ [cytosol]. 2-dehydro-3-deoxy-D-gluconate transport via proton symport, reversible (periplasm), encoded by kdgT [EcSMS35_4302].
- Deoxyguanosine [periplasm] + H+ [periplasm] → Deoxyguanosine [cytosol] + H+ [cytosol]. Deoxyguanosine transport in via proton symport (periplasm), encoded by nupG [EcSMS35_3108].
- L-Asparagine [periplasm] + ATP [cytosol] + H2O [cytosol] → ADP [cytosol] + L-Asparagine [cytosol] + H+ [cytosol] + Phosphate [cytosol]. L-asparagine transport via ABC system (periplasm), no gene assigned.
- L-Asparagine [periplasm] + H+ [periplasm] ⇌ L-Asparagine [cytosol] + H+ [cytosol]. L-asparagine reversible transport via proton symport (periplasm), encoded by ansP [EcSMS35_1718].
- Dihydroxyacetone [periplasm] ⇌ Dihydroxyacetone [cytosol]. Dihydroxyacetone transport via facilitated diffusion (periplasm), no gene assigned.
- Dimethyl sulfoxide [periplasm] ⇌ Dimethyl sulfoxide [cytosol]. Dimethyl sulfoxide transport via diffusion (periplasm), spontaneous (no gene).
- Arsenite [cytosol] + ATP [cytosol] + H2O [cytosol] → ADP [cytosol] + Arsenite [periplasm] + H+ [cytosol] + Phosphate [cytosol]. Arsenite efflux via ATP hydrolysis (periplasm) (EC 3.6.3.16), encoded by arsB [EcSMS35_3794].
- H+ [periplasm] + D-Serine [periplasm] → H+ [cytosol] + D-Serine [cytosol]. D-serine transport in via proton symport (periplasm), encoded by cycA [EcSMS35_4685].
- Deoxyinosine [periplasm] + H+ [periplasm] → Deoxyinosine [cytosol] + H+ [cytosol]. Deoxyinosine transport in via proton symport (periplasm), encoded by nupG [EcSMS35_3108].
- Deoxyuridine [periplasm] + H+ [periplasm] → Deoxyuridine [cytosol] + H+ [cytosol]. Deoxyuridine transport in via proton symport (periplasm), encoded by nupG [EcSMS35_3108] or nupC [EcSMS35_2544].
- Ethanolamine [periplasm] + H+ [periplasm] → Ethanolamine [cytosol] + H+ [cytosol]. Ethanolamine transport in via proton symport, no gene assigned.
- ATP [cytosol] + Ethanesulfonate [periplasm] + H2O [cytosol] → ADP [cytosol] + Ethanesulfonate [cytosol] + H+ [cytosol] + Phosphate [cytosol]. Ethanesulfonate transport via ABC system (periplasm), encoded by EcSMS35_2183 and EcSMS35_2186 and EcSMS35_2185.
- Ethanol [periplasm] ⇌ Ethanol [cytosol]. Ethanol reversible transport via diffusion (periplasm), spontaneous (no gene).
- D-Fructose 6-phosphate [periplasm] + 2 Phosphate [cytosol] → D-Fructose 6-phosphate [cytosol] + 2 Phosphate [periplasm]. Fructose-6-phosphate transport via phosphate antiport (periplasm), encoded by uhpT [EcSMS35_4031].
- L-Aspartate [periplasm] + ATP [cytosol] + H2O [cytosol] → ADP [cytosol] + L-Aspartate [cytosol] + H+ [cytosol] + Phosphate [cytosol]. L-aspartate transport via ABC system (periplasm) (EC 3.6.3.21), encoded by gltI [EcSMS35_0676] and gltJ [EcSMS35_0675] and gltK [EcSMS35_0674] and gltL [EcSMS35_0673].
- L-Aspartate [periplasm] + H+ [periplasm] ⇌ L-Aspartate [cytosol] + H+ [cytosol]. L-aspartate transport in via proton symport (periplasm), no gene assigned.
- Formaldehyde [periplasm] ⇌ Formaldehyde [cytosol]. Formaldehyde transport via diffusion (periplasm), spontaneous (no gene).
- L-Aspartate [periplasm] + 2 H+ [periplasm] → L-Aspartate [cytosol] + 2 H+ [cytosol]. Aspartate transport via proton symport (2 H) (periplasm), encoded by dctA [EcSMS35_3836].
- L-Aspartate [periplasm] + 3 H+ [periplasm] → L-Aspartate [cytosol] + 3 H+ [cytosol]. L-asparate transport via proton symport (3 H) (periplasm), encoded by dcuA [EcSMS35_4607] or dcuB [EcSMS35_4589].
- L-Aspartate [periplasm] + H+ [periplasm] → L-Aspartate [cytosol] + H+ [cytosol]. L-aspartate transport in via proton symport (periplasm), encoded by gltP [EcSMS35_4540].
- Enterochelin [cytosol] + H+ [periplasm] → Enterochelin [periplasm] + H+ [cytosol]. Enterochelin transport (secretion), encoded by EcSMS35_0611.
- D-Fructuronate [periplasm] + H+ [periplasm] ⇌ D-Fructuronate [cytosol] + H+ [cytosol]. D-fructuronate transport via proton symport, reversible (periplasm), encoded by gntP [EcSMS35_4848].
- D-Fructose [periplasm] + Phosphoenolpyruvate [cytosol] → D-Fructose 6-phosphate [cytosol] + Pyruvate [cytosol]. Fructose transport via PEP:Pyr PTS (f6p generating) (periplasm), encoded by manX [EcSMS35_1371] and manY [EcSMS35_1370] and manZ [EcSMS35_1369] and ptsH [EcSMS35_2570] and ptsI [EcSMS35_2571].
- D-Fructose [periplasm] + Phosphoenolpyruvate [cytosol] → D-Fructose 1-phosphate [cytosol] + Pyruvate [cytosol]. D-fructose transport via PEP:Pyr PTS (periplasm), encoded by fruA [EcSMS35_2314] and fruB [EcSMS35_2316] and ptsH [EcSMS35_2570] and ptsI [EcSMS35_2571].
- L-Fucose [periplasm] + H+ [periplasm] ⇌ L-Fucose [cytosol] + H+ [cytosol]. L-fucose transport via proton symport (periplasm), encoded by fucP [EcSMS35_2942].
- Fumarate [periplasm] + 2 H+ [periplasm] → Fumarate [cytosol] + 2 H+ [cytosol]. Fumarate transport via proton symport (2 H) (periplasm), encoded by dctA [EcSMS35_3836].
- Fumarate [periplasm] + 3 H+ [periplasm] → Fumarate [cytosol] + 3 H+ [cytosol]. Fumarate transport via proton symport (3 H) (periplasm), encoded by dcuA [EcSMS35_4607] or dcuB [EcSMS35_4589] or dcuC [EcSMS35_0640].
- ATP [cytosol] + Sn-Glycero-3-phosphocholine [periplasm] + H2O [cytosol] → ADP [cytosol] + Sn-Glycero-3-phosphocholine [cytosol] + H+ [cytosol] + Phosphate [cytosol]. Sn-glycerol-3-phosphocholine transport via ABC system (periplasm), encoded by ugpA [EcSMS35_3731] and ugpB [EcSMS35_3732] and ugpC [EcSMS35_3729] and EcSMS35_3730.
- D-Glucose 6-phosphate [periplasm] + 2 Phosphate [cytosol] → D-Glucose 6-phosphate [cytosol] + 2 Phosphate [periplasm]. Glucose-6-phosphate transport via phosphate antiport (periplasm), encoded by uhpT [EcSMS35_4031].
- ATP [cytosol] + Sn-Glycero-3-phosphoethanolamine [periplasm] + H2O [cytosol] → ADP [cytosol] + Sn-Glycero-3-phosphoethanolamine [cytosol] + H+ [cytosol] + Phosphate [cytosol]. Sn-glycerol-3-phosphoethanolamine transport via ABC system (periplasm), encoded by ugpA [EcSMS35_3731] and ugpB [EcSMS35_3732] and ugpC [EcSMS35_3729] and EcSMS35_3730.
- ATP [cytosol] + Glycerophosphoglycerol [periplasm] + H2O [cytosol] → ADP [cytosol] + Glycerophosphoglycerol [cytosol] + H+ [cytosol] + Phosphate [cytosol]. Sn-glycerol-3-phosphoglycerol transport via ABC system (periplasm), encoded by ugpA [EcSMS35_3731] and ugpB [EcSMS35_3732] and ugpC [EcSMS35_3729] and EcSMS35_3730.
- ATP [cytosol] + Sn-Glycero-3-phospho-1-inositol [periplasm] + H2O [cytosol] → ADP [cytosol] + Sn-Glycero-3-phospho-1-inositol [cytosol] + H+ [cytosol] + Phosphate [cytosol]. Sn-glycerol-3-phosphoethanolamine transport via ABC system (periplasm), encoded by ugpA [EcSMS35_3731] and ugpB [EcSMS35_3732] and ugpC [EcSMS35_3729] and EcSMS35_3730.
- ATP [cytosol] + Glycerophosphoserine [periplasm] + H2O [cytosol] → ADP [cytosol] + Glycerophosphoserine [cytosol] + H+ [cytosol] + Phosphate [cytosol]. Sn-glycerol-3-phosphoserine transport via ABC system (periplasm), encoded by ugpA [EcSMS35_3731] and ugpB [EcSMS35_3732] and ugpC [EcSMS35_3729] and EcSMS35_3730.
- L-Galactonate [periplasm] + H+ [periplasm] → L-Galactonate [cytosol] + H+ [cytosol]. L-galactonate transport via proton symport (periplasm), encoded by EcSMS35_4901.
- ATP [cytosol] + Glycine betaine [periplasm] + H2O [cytosol] → ADP [cytosol] + Glycine betaine [cytosol] + H+ [cytosol] + Phosphate [cytosol]. Glycine betaine transport via ABC system (periplasm), encoded by EcSMS35_0916 and EcSMS35_0915 and EcSMS35_0914 and EcSMS35_0913.
- D-Galactonate [periplasm] + H+ [periplasm] → D-Galactonate [cytosol] + H+ [cytosol]. D-galactonate transport via proton symport (periplasm), encoded by EcSMS35_4055.
- D-Galactarate [periplasm] + H+ [periplasm] ⇌ D-Galactarate [cytosol] + H+ [cytosol]. D-galactarte transport via proton symport, reversible (periplasm), encoded by gudP [EcSMS35_2927] or garP [EcSMS35_3422].
- Galactitol [periplasm] + Phosphoenolpyruvate [cytosol] → Galactitol 1-phosphate [cytosol] + Pyruvate [cytosol]. Galactitol transport via PEP:Pyr PTS (periplasm), encoded by gatA [EcSMS35_0970] and gatB [EcSMS35_0971] and gatC [EcSMS35_0972] and ptsH [EcSMS35_2570] and ptsI [EcSMS35_2571].
- D-Gluconate [periplasm] + H+ [periplasm] ⇌ D-Gluconate [cytosol] + H+ [cytosol]. D-gluconate transport via proton symport, reversible (periplasm), encoded by gntP [EcSMS35_4848] or gntU [EcSMS35_3719] or gntT [EcSMS35_3696] or idnT [EcSMS35_4746].
- D-Galacturonate [periplasm] + H+ [periplasm] ⇌ D-Galacturonate [cytosol] + H+ [cytosol]. D-galacturonate transport via proton symport, reversible (periplasm), encoded by exuT [EcSMS35_3385].
- D-Glucarate [periplasm] + H+ [periplasm] ⇌ D-Glucarate [cytosol] + H+ [cytosol]. D-glucarate transport via proton symport, reversible (periplasm), encoded by garP [EcSMS35_3422] or gudP [EcSMS35_2927].
- ATP [cytosol] + D-Galactose [periplasm] + H2O [cytosol] → ADP [cytosol] + D-Galactose [cytosol] + H+ [cytosol] + Phosphate [cytosol]. D-galactose transport via ABC system (periplasm) (EC 3.6.3.17), encoded by (mglA [EcSMS35_2296] and mglB [EcSMS35_2297] and mglC [EcSMS35_2295]) or (EcSMS35_4708 and EcSMS35_4705 and EcSMS35_4706 and EcSMS35_4707).
- D-Galactose [periplasm] + H+ [periplasm] → D-Galactose [cytosol] + H+ [cytosol]. D-galactose transport in via proton symport (periplasm), encoded by galP [EcSMS35_3085].
- Glycine betaine [periplasm] + H+ [periplasm] → Glycine betaine [cytosol] + H+ [cytosol]. Glycine betaine transport via proton symport (periplasm), encoded by EcSMS35_1387 or proP [EcSMS35_4576].
- D-Glucuronate [periplasm] + H+ [periplasm] ⇌ D-Glucuronate [cytosol] + H+ [cytosol]. D-glucuronate transport via proton symport, reversible (periplasm), encoded by kdgT [EcSMS35_4302] or exuT [EcSMS35_3385].
- ATP [cytosol] + D-Glucose [periplasm] + H2O [cytosol] → ADP [cytosol] + D-Glucose [cytosol] + H+ [cytosol] + Phosphate [cytosol]. D-glucose transport via ABC system (periplasm) (EC 3.6.3.17), encoded by mglA [EcSMS35_2296] and mglB [EcSMS35_2297] and mglC [EcSMS35_2295].
- D-Glucose [periplasm] + Phosphoenolpyruvate [cytosol] → D-Glucose 6-phosphate [cytosol] + Pyruvate [cytosol]. D-glucose transport via PEP:Pyr PTS (periplasm), encoded by (crr [EcSMS35_2572] and malX [EcSMS35_1578] and ptsH [EcSMS35_2570] and ptsI [EcSMS35_2571]) or (crr [EcSMS35_2572] and ptsG [EcSMS35_2026] and ptsH [EcSMS35_2570] and ptsI [EcSMS35_2571]) or (manX [EcSMS35_1371] and manY [EcSMS35_1370] and manZ [EcSMS35_1369] and ptsH [EcSMS35_2570] and ptsI [EcSMS35_2571]).
- D-Glucose [periplasm] + H+ [periplasm] → D-Glucose [cytosol] + H+ [cytosol]. D-glucose transport in via proton symport (periplasm), encoded by galP [EcSMS35_3085].
- D-Glucosamine 6-phosphate [periplasm] + 2 Phosphate [cytosol] → D-Glucosamine 6-phosphate [cytosol] + 2 Phosphate [periplasm]. D-Glucosamine 6-phosphate transport via phosphate antiport (periplasm), encoded by uhpT [EcSMS35_4031].
- D-Glucosamine [periplasm] + Phosphoenolpyruvate [cytosol] → D-Glucosamine 6-phosphate [cytosol] + Pyruvate [cytosol]. D-glucosamine transport via PEP:Pyr PTS (periplasm), encoded by manX [EcSMS35_1371] and manY [EcSMS35_1370] and manZ [EcSMS35_1369] and ptsH [EcSMS35_2570] and ptsI [EcSMS35_2571].
- ATP [cytosol] + L-Glutamine [periplasm] + H2O [cytosol] → ADP [cytosol] + L-Glutamine [cytosol] + H+ [cytosol] + Phosphate [cytosol]. L-glutamine transport via ABC system (periplasm) (EC 3.6.3.21), encoded by glnH [EcSMS35_0835] and glnP [EcSMS35_0834] and glnQ [EcSMS35_0833].
- ATP [cytosol] + Glycerol 2-phosphate [periplasm] + H2O [cytosol] → ADP [cytosol] + Glycerol 2-phosphate [cytosol] + H+ [cytosol] + Phosphate [cytosol]. Sn-Glycerol 2-phosphate transport via ABC system (periplasm), encoded by ugpA [EcSMS35_3731] and ugpB [EcSMS35_3732] and ugpC [EcSMS35_3729] and EcSMS35_3730.
- Guanosine [periplasm] + H+ [periplasm] → Guanosine [cytosol] + H+ [cytosol]. Guanosine transport in via proton symport (periplasm), encoded by nupG [EcSMS35_3108].
- ATP [cytosol] + L-Glutamate [periplasm] + H2O [cytosol] → ADP [cytosol] + L-Glutamate [cytosol] + H+ [cytosol] + Phosphate [cytosol]. L-glutamate transport via ABC system (periplasm) (EC 3.6.3.21), encoded by gltI [EcSMS35_0676] and gltJ [EcSMS35_0675] and gltK [EcSMS35_0674] and gltL [EcSMS35_0673].
- 4-Aminobutanoate [cytosol] + L-Glutamate [periplasm] ⇌ 4-Aminobutanoate [periplasm] + L-Glutamate [cytosol]. 4-aminobutyrate/glutamate antiport (periplasm), encoded by gadC [EcSMS35_1681].
- 4-Aminobutanoate [periplasm] + H+ [periplasm] → 4-Aminobutanoate [cytosol] + H+ [cytosol]. 4-aminobutyrate transport in via proton symport (periplasm), encoded by gabP [EcSMS35_2783].
- L-Glutamate [periplasm] + H+ [periplasm] ⇌ L-Glutamate [cytosol] + H+ [cytosol]. L-glutamate transport via proton symport, reversible (periplasm), encoded by gltP [EcSMS35_4540].
- L-Glutamate [periplasm] + Sodium [periplasm] → L-Glutamate [cytosol] + Sodium [cytosol]. Na+/glutamate symport (periplasm), encoded by gltS [EcSMS35_3988].
- D-Glyceraldehyde [periplasm] ⇌ D-Glyceraldehyde [cytosol]. Glyceraldehyde facilitated diffusion (periplasm), encoded by glpF [EcSMS35_4367].
- ATP [cytosol] + Glycerol 3-phosphate [periplasm] + H2O [cytosol] → ADP [cytosol] + Glycerol 3-phosphate [cytosol] + H+ [cytosol] + Phosphate [cytosol]. Sn-Glycerol 3-phosphate transport via ABC system (periplasm) (EC 3.6.3.20), encoded by ugpA [EcSMS35_3731] and ugpB [EcSMS35_3732] and ugpC [EcSMS35_3729] and EcSMS35_3730.
- Glycerol 3-phosphate [periplasm] + Phosphate [cytosol] → Glycerol 3-phosphate [cytosol] + Phosphate [periplasm]. Glycerol-3-phosphate : phosphate antiporter (periplasm), encoded by glpT [EcSMS35_2392].
- H+ [periplasm] + Hexanoate (n-C6:0) [periplasm] ⇌ H+ [cytosol] + Hexanoate (n-C6:0) [cytosol]. Hexanoate transport via proton symport, reversible (periplasm), encoded by EcSMS35_2372.
- Guanine [periplasm] + H+ [periplasm] → Guanine [cytosol] + H+ [cytosol]. Guanine transport in via proton symport (periplasm), encoded by yicE [EcSMS35_3989].
- Guanine [periplasm] ⇌ Guanine [cytosol]. Guanine transport via diffusion (periplasm), no gene assigned.
- ATP [cytosol] + H2O [cytosol] + L-Histidine [periplasm] → ADP [cytosol] + H+ [cytosol] + L-Histidine [cytosol] + Phosphate [cytosol]. L-histidine transport via ABC system (periplasm) (EC 3.6.3.21), encoded by hisJ [EcSMS35_2465] and hisM [EcSMS35_2463] and hisP [EcSMS35_2462] and hisQ [EcSMS35_2464].
- H+ [periplasm] + L-Histidine [periplasm] ⇌ H+ [cytosol] + L-Histidine [cytosol]. L-histidine reversible transport via proton symport (periplasm), encoded by aroP [EcSMS35_0115].
- (R)-Glycerate [periplasm] + H+ [periplasm] ⇌ (R)-Glycerate [cytosol] + H+ [cytosol]. D-glycerate transport via proton symport, reversible (periplasm), encoded by gudP [EcSMS35_2927] or garP [EcSMS35_3422].
- H2O [periplasm] ⇌ H2O [cytosol]. H2O transport via diffusion (periplasm), encoded by aqpZ [EcSMS35_2285] (can also be spontaneous).
- Hydrogen sulfide [cytosol] → Hydrogen sulfide [periplasm]. H2s transport (periplasm), spontaneous (no gene).
- H+ [periplasm] + L-Homoserine [cytosol] → H+ [cytosol] + L-Homoserine [periplasm]. L-homoserineserine efflux via proton symport, encoded by rhtA [EcSMS35_0837] or rhtB [EcSMS35_4191].
- Hydrogen [periplasm] ⇌ Hydrogen [cytosol]. Hydrogen transport diffusion (periplasm), spontaneous (no gene).
- 3-hydroxycinnamic acid [periplasm] + H+ [periplasm] ⇌ 3-hydroxycinnamic acid [cytosol] + H+ [cytosol]. 3-hydroxycinnamic acid transport via proton symport, reversible (periplasm), encoded by EcSMS35_0384.
- 3-(3-hydroxy-phenyl)propionate [periplasm] + H+ [periplasm] ⇌ 3-(3-hydroxy-phenyl)propionate [cytosol] + H+ [cytosol]. 3-(3-hydroxyphenyl)propionate transport via proton symport, reversible (periplasm), encoded by EcSMS35_0384.
- Hypoxanthine [periplasm] ⇌ Hypoxanthine [cytosol]. Hypoxanthine transport (periplasm), no gene assigned.
- H+ [periplasm] + L-Idonate [periplasm] ⇌ H+ [cytosol] + L-Idonate [cytosol]. L-idonate transport via proton symport, reversible (periplasm) (EC 3.6.3), encoded by idnT [EcSMS35_4746].
- ATP [cytosol] + H2O [cytosol] + L-Isoleucine [periplasm] → ADP [cytosol] + H+ [cytosol] + L-Isoleucine [cytosol] + Phosphate [cytosol]. L-isoleucine transport via ABC system (periplasm), encoded by livF [EcSMS35_3735] and livG [EcSMS35_3737] and livH [EcSMS35_3739] and livJ [EcSMS35_3743] and livM [EcSMS35_3738].
- H+ [periplasm] + L-Isoleucine [periplasm] ⇌ H+ [cytosol] + L-Isoleucine [cytosol]. L-isoleucine reversible transport via proton symport (periplasm), encoded by brnQ [EcSMS35_0432].
- H+ [periplasm] + L-Lactate [periplasm] ⇌ H+ [cytosol] + L-Lactate [cytosol]. L-lactate reversible transport via proton symport (periplasm), encoded by glcA [EcSMS35_3252].
- Myo-Inositol [periplasm] + Sodium [periplasm] → Myo-Inositol [cytosol] + Sodium [cytosol]. Na+/myo-inositol symporter (periplasm), encoded by EcSMS35_4044.
- L-alanine-D-glutamate [periplasm] + H+ [periplasm] → L-alanine-D-glutamate [cytosol] + H+ [cytosol]. L-alanyl-D-glutamate transport in via proton symport (periplasm), encoded by tppB [EcSMS35_1565] or EcSMS35_3785 or EcSMS35_4599 or EcSMS35_0724.
- L-alanine-L-glutamate [periplasm] + H+ [periplasm] → L-alanine-L-glutamate [cytosol] + H+ [cytosol]. L-alanyl-L-glutamate transport in via proton symport (periplasm), encoded by tppB [EcSMS35_1565] or EcSMS35_3785 or EcSMS35_4599 or EcSMS35_0724.
- Glycolate [periplasm] + H+ [periplasm] ⇌ Glycolate [cytosol] + H+ [cytosol]. Glycolate transport via proton symport, reversible (periplasm), encoded by glcA [EcSMS35_3252].
- H+ [periplasm] + Inosine [periplasm] → H+ [cytosol] + Inosine [cytosol]. Inosine transport in via proton symport (periplasm), encoded by nupG [EcSMS35_3108].
- H+ [periplasm] + Inosine [periplasm] ⇌ H+ [cytosol] + Inosine [cytosol]. Inosine transport in via proton symport (periplasm), encoded by xapB [EcSMS35_2560].

Subsystem: Transport, Inner Membrane